ERN1 (endoplasmic reticulum to nucleus signaling 1)
Homo sapiens, PhosphoSitePlus regulatory sites

Protein type: Apoptosis; Chaperone; EC 2.7.11.1; Endoplasmic reticulum; KINASE; Kinase, protein; Membrane protein, integral; Protein kinase, Other; Protein kinase, Ser/Thr (non-receptor); Ribonuclease
UniProt: O75460

Modified sites with a known effect (2):
- Y628 phosphorylation: EHPNVIRyFCTEKDR | domain Pkinase | function: protein conformation | note: The apo-hIRE1 dimer is twisted compared to the phos-yIRE1 dimer, and the RNase domains are further apart. | PMID 25968568
- S724 phosphorylation: KLAVGRHsFSRRSGV | domain Pkinase | function: molecular association, regulation; phosphorylation; enzymatic activity, induced | process: endocytosis, induced; autophagy, induced; RNA splicing, induced; apoptosis, induced; apoptosis, inhibited; transcription, altered | protein binding: IRE1 (induced) | note: oligomerization, NO-induced apoptosis | PMID 16950141; 30045994; 36170818; 36739529; 36768338; 38084427
